MYL7 (Homo sapiens): relations recorded in Comparative Toxicogenomics Database
This database curates links between chemicals and genes. Its gene-to-gene pairs are inferred by rule, often only because both genes are linked to the same chemical, so the cited papers may not show a direct effect.

MYL7 has its expression controlled by NOG [PMID 27188386].
MYL7 is affected by 5-aza-2'-deoxycytidine [PMID 18989703]; ML-7 [PMID 15621049]; Y-27632 [PMID 15621049]; all-trans-retinoic acid [PMID 30416051]; aristolochic acid A [PMID 33212167]; benzo[a]pyrene [PMID 27901495]; bisphenol A [PMID 37567409]; butanal [PMID 26079696]; calcitriol [PMID 21592394]; carbamazepine [PMID 25979313]; crocidolite asbestos [PMID 37147272]; cytarabine [PMID 21198554]; dorsomorphin [PMID 27188386]; doxorubicin [PMID 17888722, 29385562, 29803840]; ethylparaben [PMID 37690743]; methylmercury chloride [PMID 23179753]; phenylephrine [PMID 15621049]; phenylmercury acetate [PMID 26272509, 27188386]; sodium arsenite [PMID 34032870]; testosterone [PMID 21592394]; triclosan [PMID 30510588]; valproic acid [PMID 15901671, 25979313, 29154799]; wortmannin [PMID 15621049].